# adrenomedullin
Type: peptide

Targets:
AM1 receptor [CALCRL|RAMP2] (agonist, full agonist; pKi 8.3-9.2; human; PMID 9620797, 11693189)
AM2 receptor [CALCRL|RAMP3] (agonist, full agonist; pKi 8.3-9.0; human; PMID 11693189, 10347248)
AMY1 receptor [CALCR|RAMP1] (agonist, full agonist; pEC50 6.5-8.4; human; PMID 15692146, 12565884)
AMY2 receptor [CALCR|RAMP2] (agonist, full agonist; pEC50 9.2; human; PMID 12565884)
AMY3 receptor [CALCR|RAMP3] (agonist, full agonist; pEC50 6.9-8.3; human; PMID 15692146, 12565884)
CGRP receptor [CALCRL|RAMP1] (agonist, full agonist; pKi 8.1; human; PMID 9620797, 11693189)
CT receptor [CALCR] (agonist, full agonist; pEC50 6.7-7.7; human; PMID 15692146, 12565884)